SAV1329 - Streptomycetaceae
Streptomycetaceae, RegPrecise 3

Biological process: Galactosides utilization
Effector: Beta-galactosides
Regulator family: LacI
Regulator type: Transcription factor
Regulation mode: repressor
Genomes: Streptomyces avermitilis MA-4680 (6 genes); Streptomyces scabiei 87.22 (6 genes)
Most common sites: TTCTGTGAGCGTTCACAGTA, TACTGTGAACGCTCACAGAA

Regulated gene orthologs, most conserved first:
- lacA (Beta-galactosidase (EC 3.2.1.23)): 2 of 2 genomes (SAV_1325, SCAB_83491)
- ganA (Arabinogalactan endo-1,4-beta-galactosidase (EC 3.2.1.89)): 2 of 2 genomes (SAV_1324, SCAB_83501)
- SAV_1326 (Predicted galactosides ABC transporter, substrate-binding protein): 2 of 2 genomes (SAV_1326, SCAB_83481)
- SAV_1327 (Predicted galactosides ABC transporter, permease protein 1): 2 of 2 genomes (SAV_1327, SCAB_83471)
- SAV_1328 (Predicted galactosides ABC transporter, permease protein 2): 2 of 2 genomes (SAV_1328, SCAB_83461)
- SAV_1329 (Predicted galactosides utilization transcriptional regulator, LacI-family): 2 of 2 genomes (SAV_1329, SCAB_83451)
